Kinetic measurements of one enzymatic reaction
Oryza sativa: beta-glucosidase (EC 3.2.1.21), BGLU7 (Q75I93). Source: Beta-glucosidase, exo-beta-glucanase and pyridoxine transglucosylase activities of rice BGlu1 (PMID 14692878).
  - forward direction; rate law Michaelis-Menten; recombinant; pH 5, 30 °C; kcat 1.41 ± 0.09 s^-1, kcat/Km((R)-Prunasin) 240 ± 10 M^-1 s^-1, Km((R)-Prunasin) 0.00583 ± 0.00053 M

Reaction: H2O + (R)-Prunasin <-> D-Glucose + Mandelonitrile (SABIO-RK)